Isopentenyl diphosphate biosynthesis via DXP pathway in Bacillus cereus (strain B4264)

Class: Isoprenoid biosynthesis

Sub-pathway: isopentenyl diphosphate from 1-deoxy-D-xylulose 5-phosphate
Step 3 of 6: 4-diphosphocytidyl-2-C-methyl-D-erythritol kinase, gene ispE (BCB4264_A0050), UniProt B7HIL3, EC 2.7.1.148
  4-CDP-2-C-methyl-D-erythritol + ATP = 4-CDP-2-C-methyl-D-erythritol 2-phosphate + ADP + H(+) [RHEA:18437]
  Function: Catalyzes the phosphorylation of the position 2 hydroxy group of 4-diphosphocytidyl-2C-methyl-D-erythritol.
  Evidence for the pathway: by sequence model
Step 4 of 6: 2-C-methyl-D-erythritol 2,4-cyclodiphosphate synthase, gene ispF (BCB4264_A0107), UniProt B7HJ25, EC 4.6.1.12
  4-CDP-2-C-methyl-D-erythritol 2-phosphate = 2-C-methyl-D-erythritol 2,4-cyclic diphosphate + CMP [RHEA:23864]
  Cofactors: a divalent metal cation
  Evidence for the pathway: by sequence model
Step 5 of 6: 4-hydroxy-3-methylbut-2-en-1-yl diphosphate synthase (flavodoxin), gene ispG (BCB4264_A4396), UniProt B7HCQ3, EC 1.17.7.3
  (2E)-4-hydroxy-3-methylbut-2-enyl diphosphate + oxidized [flavodoxin] + H2O + 2 H(+) = 2-C-methyl-D-erythritol 2,4-cyclic diphosphate + reduced [flavodoxin] [RHEA:43604]
  Cofactors: [4Fe-4S] cluster
  Evidence for the pathway: by sequence model
Step 6 of 6: 4-hydroxy-3-methylbut-2-enyl diphosphate reductase, gene ispH (BCB4264_A4405), UniProt B7HCR2, EC 1.17.7.4
  isopentenyl diphosphate + 2 oxidized [2Fe-2S]-[ferredoxin] + H2O = (2E)-4-hydroxy-3-methylbut-2-enyl diphosphate + 2 reduced [2Fe-2S]-[ferredoxin] + 2 H(+) [RHEA:24488]
  dimethylallyl diphosphate + 2 oxidized [2Fe-2S]-[ferredoxin] + H2O = (2E)-4-hydroxy-3-methylbut-2-enyl diphosphate + 2 reduced [2Fe-2S]-[ferredoxin] + 2 H(+) [RHEA:24825]
  Cofactors: [4Fe-4S] cluster
  Function: Catalyzes the conversion of 1-hydroxy-2-methyl-2-(E)-butenyl 4-diphosphate (HMBPP) into a mixture of isopentenyl diphosphate (IPP) and dimethylallyl diphosphate (DMAPP). Acts in the terminal step of the DOXP/MEP pathway for isoprenoid precursor biosynthesis.
  Evidence for the pathway: by sequence model
